1,2,4-Trichlorobenzene (an/aerobic) degradation pathway (EAWAG Biocatalysis/Biodegradation Database)

1,2,4-Trichlorobenzene (1,2,4-TCB) is a colorless liquid with pleasant odor. Its solubility in water is moderate. 1,2,4-TCB has various uses in industry such as a carrier to apply dyes to polyester materials, a heat transfer medium, a degreaser and a lubricant. It also functions as a termite pesticide and an aquatic herbicide. About 93% of 1,2,4-TCB entering the environment through industrial discharges eventually evaporates into atmosphere, about 2.6% and 2.4% leave in terrestrial soil and aquatic sediments respectively, the rest end up in water. 1,2,4-TCB has been found to bioaccumulate in fish tissues. It has high acute toxicity to plants and aquatic life, its chronic toxic effects to aquatic life are also high.
The complete microbial mineralization of 1,2,4-TCB as a sole carbon and energy source under aerobic conditions has been observed. The proposed pathway shows that at first 1,2,4-TCB is biodegraded to the corresponding chlorinated catechol by means of dioxygenase and dehydrogenase system, and then channeled into the tricarboxylic acid pathway through ortho cleavage (van der Meer et al., 1991). Under anaerobic conditions, some methanogenic microbial consortia are capable of reductively dechlorinating 1,2,4-TCB to chlorobenzene via 1,4-dichlorobenzene (Middeldorp PJM, De Wolf J, Zehnder AJB, Schraa G Applied and Environmental Microbiology (1997) 63: 1225-1229). The aerobic 1,4-Dichlorobenzene Pathway is documented elsewhere in the UMBBD.
Organisms known to start this pathway: Burkholderia sp. P51; Burkholderia sp. PS12.

Reactions in order from the starting compound:
1. chlorobenzene dioxygenase (EC 1.14.12.-): 1,2,4-Trichlorobenzene + NADH + H+ + O2 => 3,4,6-Trichloro-cis-1,2-dihydroxycyclohexa-3,5-diene + NAD+; rule bt0367: vic-unsubstituted Aromatic to vic-Dihydrodihydroxyaromatic; reference: van der Meer JR, van Neerven AR, de Vries EJ, de Vos WM, Zehnder AJ. J Bacteriol (1991) 173(1): 6-15.
2. 1,2,4-trichlorobenzene reductive dehalogenase (EC 1.97.1.-): 1,2,4-Trichlorobenzene + 2H++ 2e- => 1,4-Dichlorobenzene + HCl; rule bt0029: organoHalide to RH; reference: Middeldorp, P. J. M., Jaspers, M., Zehnder, A. J. B., & Schraa, G. (1996). Environmental Science and Technology, 30, 2345-2349.
3. cis-1,2-dihydrobenzene-1,2-diol dehydrogenase (EC 1.3.1.19): 3,4,6-Trichloro-cis-1,2-dihydroxycyclohexa-3,5-diene + NAD+ => 3,4,6-Trichlorocatechol + NADH + H+; rule bt0255: vic-Dihydrodihydroxyaromatic to vic-Dihydroxyaromatic; reference: van der Meer JR, van Neerven AR, de Vries EJ, de Vos WM, Zehnder AJ. J Bacteriol (1991) 173(1): 6-15.
4. 1,4-dichlorobenzene reductive dehalogenase (EC 1.97.1.-): 1,4-Dichlorobenzene + 2H++ 2e- => Chlorobenzene + HCl; rule bt0029: organoHalide to RH; reference: Middeldorp, P. J. M., Jaspers, M., Zehnder, A. J. B., & Schraa, G. (1996). Environmental Science and Technology, 30, 2345-2349.
5. catechol 1,2-dioxygenase (EC 1.13.11.1): 3,4,6-Trichlorocatechol + O2 => 2,3,5-Trichloro-cis,cis-muconate + 2H+; rule bt0254: vic-Dihydroxyaromatic to intradiol ring cleavage; reference: van der Meer JR, van Neerven AR, de Vries EJ, de Vos WM, Zehnder AJ. J Bacteriol (1991) 173(1): 6-15.
6. chloromuconate cycloisomerase (EC 5.5.1.7): 2,3,5-Trichloro-cis,cis-muconate => 2,5-Dichloro-carboxymethylenebut-2-en-4-olide + Cl-; rule bt0206: 3-Halo-cis,cis-muconate derivative to cis-4-Carboxymethylenebut-2-en-4-olide derivative; reference: van der Meer JR, van Neerven AR, de Vries EJ, de Vos WM, Zehnder AJ. J Bacteriol (1991) 173(1): 6-15.
7. dienelactone hydrolase (EC 3.1.1.45): 2,5-Dichloro-carboxymethylenebut-2-en-4-olide + H2O => 2,5-Dichloro-4-oxohex-2-enedioate + H+; rule bt0313: Dienelactone derivative to Maleylacetate derivative; reference: van der Meer JR, van Neerven AR, de Vries EJ, de Vos WM, Zehnder AJ. J Bacteriol (1991) 173(1): 6-15.
8. maleylacetate reductase (EC 1.3.1.32): 2,5-Dichloro-4-oxohex-2-enedioate + 2NADH + H+ => 2-Chloro-3-oxoadipate + 2NAD+ + Cl-; rule bt0149: 2-Halomaleylacetate to 3-Oxoadipate derivative; reference: Kasberg T, Daubaras DL, Chakrabarty AM, Kinzelt D, Reineke W. J Bacteriol (1995) 177(13): 3885-9.
9. 2-chloro-3-oxoadipate hydrolase (EC 3.7.1.-): 2-Chloro-3-oxoadipate + H2O => Chloroacetate + Succinate + H+; rule bt0205: 2-Chloro-3-oxoadipate derivative to Succinate derivative + Chloroacetate; reference: Reineke W, Knackmuss HJ. Annu Rev Microbiol (1988) 42: 263-87.

Text map:
                          from the  1,2,3,4,5,6-Hexachloro
                                     cyclohexane Pathway
                                            |   |
                                            |   |
       1,2,4-Trichlorobenzene       <-------+   +------>     1,2,4-Trichlorobenzene
      Burkholderia sp. P51, PS12                        methanogenic microbial consortium
                  |                                                     |
                  |                                                     |
                  | chlorobenzene dioxygenase                           | 1,2,4-trichlorobenzene
                  |                                                     | reductive dehalogenase
                  |                                                     |
                  v                                                     v                   from the
        3,4,6-Trichloro-cis-                                   1,4-Dichlorobenzene <------- 1,4-Dichlorobenzene
  1,2-dihydroxycyclohexa-3,5-diene                                      |                   Pathway
                  |                                                     |
                  | cis-1,2-dihydrobenzene                              | 1,4-dichlorobenzene
                  | 1,2-diol dehydrogenase                              | reductive dehalogenase
                  |                                                     |
                  |                                                     v
                  v                                               Chlorobenzene
       3,4,6-Trichlorocatechol                                          |
                  |                                                     |
                  |                                                     |
                  | catechol 1,2-dioxygenase                            |
                  |                                                     |
                  |                                                     v
                  v                                                   to the
       2,3,5-Trichloromuconate                                Chlorobenzene Pathway
                  |
                  |
                  | chloromuconate cycloisomerase
                  |
                  |
                  v
            2,5-Dichloro-
  carboxymethylenebut-2-en-4-olide
                  |
                  |
                  | dienelactone hydrolase
                  |
                  |
                  v
  2,5-Dichloro-4-oxohex-2-enedioate
                  |
                  |
                  | maleylacetate reductase
                  |
                  |
                  v
        2-Chloro-3-oxoadipate
                  |
                  |
                  | 2-chloro-
		  | 3-oxoadipate
		  | hydrolase
                  |
                  |
                  v
      Succinate   +   Chloroacetate
          |                 |
          |                 |
          |                 |
          |                 |
          |                 |
          v                 v
     Intermediary         to the
  Metabolism(KEGG) 1,2-Dichloroethane
                         Pathway